tRNA charging in Saccharomyces cerevisiae
Subsystem of Szappanos2011_GeneticInteractionNetwork_YeastMetabolism (BioModels MODEL1107190000), a genome-scale metabolic model of Saccharomyces cerevisiae. It holds 35 reactions and 37 genes.

reaction | equation | compartment | EC | gene rule | PMID
Alanyl tRNA synthetase | L Alanine + ATP + tRNA Ala R => L Alanyl tRNA Ala + AMP + Diphosphate | cytosol | 6.1.1.7 | ALA1 [YOR335C] | -
Arginyl tRNA synthetase | L Arginine + ATP + tRNA Arg R => AMP + L Arginyl tRNA Arg + Diphosphate | cytosol | 6.1.1.19 | YDR341C | -
Arginyl tRNA synthetase mitochondrial | L Arginine + ATP + tRNA Arg R => AMP + L Arginyl tRNA Arg + Diphosphate | mitochondria | 6.1.1.19 | MSR1 [YHR091C] | -
Asparaginyl tRNA synthetase | L Asparagine + ATP + tRNA Asn => AMP + L Asparaginyl tRNA Asn + Diphosphate | cytosol | 6.1.1.22 | DED81 [YHR019C] | -
asparaginyl tRNA synthetase miotchondrial | L Asparagine + ATP + tRNA Asn => AMP + L Asparaginyl tRNA Asn + Diphosphate | mitochondria | 6.1.1.22 | SLM5 [YCR024C] | -
Aspartyl tRNA synthetase | L Aspartate + ATP + tRNA Asp R => AMP + L Aspartyl tRNA Asp + Diphosphate | cytosol | 6.1.1.12 | DPS1 [YLL018C] | -
Aspartyl tRNA synthetase mitochondrial | L Aspartate + ATP + tRNA Asp R => AMP + L Aspartyl tRNA Asp + Diphosphate | mitochondria | 6.1.1.12 | MSD1 [YPL104W] | -
Cysteinyl tRNA synthetase | ATP + L Cysteine + tRNA Cys R => AMP + L Cysteinyl tRNA Cys + Diphosphate | cytosol | 6.1.1.16 | CRS1 [YNL247W] | -
Glutaminyl tRNA synthetase | ATP + L Glutamine + tRNA Gln R => AMP + L Glutaminyl tRNA Gln + Diphosphate | cytosol | 6.1.1.18 | GLN4 [YOR168W] | -
Glutamyl tRNA synthetase | ATP + L Glutamate + tRNA Glu R => AMP + L Glutamyl tRNA Glu + Diphosphate | cytosol | 6.1.1.17 | GUS1 [YGL245W] | -
glutamyl tRNA synthetase mitochondrial | ATP + L Glutamate + tRNA Glu R => AMP + L Glutamyl tRNA Glu + Diphosphate | mitochondria | 6.1.1.17 | MSE1 [YOL033W] | -
Glycyl tRNA synthetase | ATP + Glycine + tRNA Gly R => AMP + Glycyl tRNA Gly + Diphosphate | cytosol | 6.1.1.14 | GRS1 [YBR121C] or GRS2 [YPR081C] | -
Histidyl tRNA synthetase | ATP + L Histidine + tRNA His R => AMP + L Histidyl tRNA His + Diphosphate | cytosol | 6.1.1.21 | HTS1 [YPR033C] | -
histidyl tRNA synthetase mitochondrial | ATP + L Histidine + tRNA His R => AMP + L Histidyl tRNA His + Diphosphate | mitochondria | 6.1.1.21 | HTS1 [YPR033C] | -
Isoleucyl tRNA synthetase | ATP + L Isoleucine + tRNA Ile R => AMP + L Isoleucyl tRNA Ile + Diphosphate | cytosol | 6.1.1.5 | ILS1 [YBL076C] | -
isoleucyl tRNA synthetase mitochondrial | ATP + L Isoleucine + tRNA Ile R => AMP + L Isoleucyl tRNA Ile + Diphosphate | mitochondria | 6.1.1.5 | ISM1 [YPL040C] | -
Leucyl tRNA synthetase | ATP + L Leucine + tRNA Leu R => AMP + L Leucyl tRNA Leu + Diphosphate | cytosol | 6.1.1.4 | CDC60 [YPL160W] | -
leucyl tRNA synthetase mitochondrial | ATP + L Leucine + tRNA Leu R => AMP + L Leucyl tRNA Leu + Diphosphate | mitochondria | 6.1.1.4 | NAM2 [YLR382C] | -
Lysyl tRNA synthetase | ATP + L Lysine + tRNA Lys R => AMP + L Lysine tRNA Lys + Diphosphate | cytosol | 6.1.1.6 | KRS1 [YDR037W] | -
Lysyl tRNA synthetase mitochondrial | ATP + L Lysine + tRNA Lys R => AMP + L Lysine tRNA Lys + Diphosphate | mitochondria | 6.1.1.6 | MSK1 [YNL073W] | -
Methionyl tRNA synthetase | ATP + L Methionine + tRNA Met R => AMP + L Methionyl tRNA Met + Diphosphate | cytosol | 6.1.1.10 | MES1 [YGR264C] | -
methionyl tRNA synthetase mitochondrial | ATP + L Methionine + tRNA Met R => AMP + L Methionyl tRNA Met + Diphosphate | mitochondria | 6.1.1.10 | MSM1 [YGR171C] | -
Methionyl tRNA formyltransferase mitochondrial | 10 Formyltetrahydrofolate + L Methionyl tRNA Met => N Formylmethionyl tRNA + H + 5 6 7 8 Tetrahydrofolate | mitochondria | 2.1.2.9 | FMT1 [YBL013W] | -
Phenylalanyl tRNA synthetase | ATP + L Phenylalanine + tRNA Phe R => AMP + L Phenylalanyl tRNA Phe + Diphosphate | cytosol | 6.1.1.20 | FRS2 [YFL022C] and FRS1 [YLR060W] | -
phenylalanyl tRNA synthetase mitochondrial | ATP + L Phenylalanine + tRNA Phe R => AMP + L Phenylalanyl tRNA Phe + Diphosphate | mitochondria | 6.1.1.20 | MSF1 [YPR047W] | -
Prolyl tRNA synthetase | ATP + L Proline + tRNA Pro R => AMP + Diphosphate + L Prolyl tRNA Pro | cytosol | 6.1.1.15 | AIM10 [YER087W] or YHR020W | -
Seryl tRNA synthetase | ATP + L Serine + tRNA Ser R => AMP + Diphosphate + L Seryl tRNA Ser | cytosol | 6.1.1.11 | DIA4 [YHR011W] or SES1 [YDR023W] | -
Threonyl tRNA synthetase | ATP + L Threonine + tRNA Thr R => AMP + Diphosphate + L Threonyl tRNA Thr | cytosol | 6.1.1.3 | THS1 [YIL078W] | -
threonyl tRNA synthetase mitochondrial | ATP + L Threonine + tRNA Thr R => AMP + Diphosphate + L Threonyl tRNA Thr | mitochondria | 6.1.1.3 | MST1 [YKL194C] | -
Tryptophanyl tRNA synthetase | ATP + tRNA Trp R + L Tryptophan => AMP + Diphosphate + L Tryptophanyl tRNA Trp | cytosol | 6.1.1.2 | WRS1 [YOL097C] | -
Tryptophanyl tRNA synthetase mitochondrial | ATP + tRNA Trp R + L Tryptophan => AMP + Diphosphate + L Tryptophanyl tRNA Trp | mitochondria | 6.1.1.2 | MSW1 [YDR268W] | -
tyrosyl tRNA synthetase | ATP + tRNA Tyr R + L Tyrosine => AMP + Diphosphate + L Tyrosyl tRNA Tyr | cytosol | 6.1.1.1 | TYS1 [YGR185C] | -
tyrosyl tRNA synthetase mitochondrial | ATP + tRNA Tyr R + L Tyrosine => AMP + Diphosphate + L Tyrosyl tRNA Tyr | mitochondria | 6.1.1.1 | MSY1 [YPL097W] | -
Valyl tRNA synthetase | ATP + tRNA Val R + L Valine => AMP + Diphosphate + L Valyl tRNA Val | cytosol | 6.1.1.9 | VAS1 [YGR094W] | -
valyl tRNA synthetase mitochondrial | ATP + tRNA Val R + L Valine => AMP + Diphosphate + L Valyl tRNA Val | mitochondria | 6.1.1.9 | VAS1 [YGR094W] | -